Pathway figure: A model of FGFR4-mediated metabolic regulations
Paper: Fibroblast Growth Factor Receptor 4 (FGFR4) Deficiency Improves Insulin Resistance and Glucose Metabolism under Diet-induced Obesity Conditions. Hongfei Ge, et al. J Biol Chem. 2014 Oct 31;289(44):30470-30480. PMC4215229, FIGURE 6
Text mining of the figure suggests these Homo sapiens genes: FGFR4, CYP7A1, FGF21, FGF19

Caption: A model of FGFR4-mediated metabolic regulations. FGFR4 regulates bile acid synthesis by suppressing expression of Cyp7a1, the bile acid-producing enzyme in liver. In FGFR4 KO, increased basal bile acid synthesis triggered up-regulation of FGF21 in liver and FGF19/FGF15 in ileum. Adiponectin is also increased in the adipose tissue. The endocrine factors together contribute to the improvements in glucose response, insulin sensitivity, and body weight. The FGF19/FGF15 pathway is probably the main contributor to these metabolic changes as depicted by thicker lines.
